1-O-hexadecyl-sn-glycero-3-phosphocholine (cpd40172) in ModelSEED biochemistry

formula C24H52NO6P, charge 0; SMILES CCCCCCCCCCCCCCCCOC[C@@H](O)COP(=O)([O-])OCC[N+](C)(C)C; InChIKey VLBPIWYTPAXCFJ-XMMPIXPASA-N

Synonyms: (2R)-3-(hexadecyloxy)-2-hydroxypropyl 2-(trimethylammonio)ethyl phosphate; 1-O-Hexadecyl-sn-glycero-3-phosphatidylcholine; 1-O-Hexadecyl-sn-glyceryl-3-phosphorylcholine; 1-hexadecyl-sn-glycero-3-phosphocholine; 1-palmityl-GPC; GPC(O-16:0/0:0); LPC O-16:0/0:0; Lysophosphatidylcholine(O-16:0/0:0)

ChEBI 64496

Formed in:
- H2O + 1-O-hexadecyl-2-acetyl-sn-glycero-3-phosphocholine => Acetate + H+ + 1-O-hexadecyl-sn-glycero-3-phosphocholine (rxn51184)
- H2O + 1-O-hexadecyl-2-(9Z)-octadecenoyl-sn-glycero-3-phosphocholine => H+ + Oleate + 1-O-hexadecyl-sn-glycero-3-phosphocholine (rxn51277)
- H2O + 1-O-hexadecyl-2-(5Z,8Z,11Z,14Z)-eicosatetraenoyl-sn-glycero-3-phosphocholine => H+ + Arachidonate + 1-O-hexadecyl-sn-glycero-3-phosphocholine (rxn51309)
- 1-Alkenylglycerophosphoethanolamine + 1-O-hexadecyl-2-acetyl-sn-glycero-3-phosphocholine <=> 1-O-hexadecyl-sn-glycero-3-phosphocholine + 1-O-(1Z-alkenyl)-2-acetyl-sn-glycero-3-phosphoethanolamine (rxn51385)
- Sphingoid + 1-O-hexadecyl-2-acetyl-sn-glycero-3-phosphocholine <=> H+ + N-(acetyl)-sphing-4-enine + 1-O-hexadecyl-sn-glycero-3-phosphocholine (rxn51387)
- H2O + 1-O-hexadecyl-2-propanoyl-sn-glycero-3-phosphocholine => H+ + Propionate + 1-O-hexadecyl-sn-glycero-3-phosphocholine (rxn51423)
- H2O + 1-O-hexadecyl-2-butanoyl-sn-glycero-3-phosphocholine => H+ + Butyrate + 1-O-hexadecyl-sn-glycero-3-phosphocholine (rxn51424)
- H2O + 1-O-hexadecyl-2-succinyl-sn-glycero-3-phosphocholine => Succinate + H+ + 1-O-hexadecyl-sn-glycero-3-phosphocholine (rxn51425)
- H2O + 1-O-hexadecyl-2-glutaryl-sn-glycero-3-phosphocholine => H+ + Glutarate + 1-O-hexadecyl-sn-glycero-3-phosphocholine (rxn51426)
- H2O + 1-O-hexadecyl-2-nonadioyl-sn-glycero-3-phosphocholine => H+ + Azelaic acid + 1-O-hexadecyl-sn-glycero-3-phosphocholine (rxn53721)
Consumed in:
- H2O + 1-O-hexadecyl-sn-glycero-3-phosphocholine => H+ + Phosphocholine + 1-O-hexadecyl-sn-glycerol (rxn50466)
- Acetyl-CoA + 1-O-hexadecyl-sn-glycero-3-phosphocholine <=> CoA + 1-O-hexadecyl-2-acetyl-sn-glycero-3-phosphocholine (rxn50710)
- Oleoyl-CoA + 1-O-hexadecyl-sn-glycero-3-phosphocholine <=> CoA + 1-O-hexadecyl-2-(9Z)-octadecenoyl-sn-glycero-3-phosphocholine (rxn50725)
- Arachidonyl-CoA + 1-O-hexadecyl-sn-glycero-3-phosphocholine <=> CoA + 1-O-hexadecyl-2-(5Z,8Z,11Z,14Z)-eicosatetraenoyl-sn-glycero-3-phosphocholine (rxn50726)
- Palmitoyl-CoA + 1-O-hexadecyl-sn-glycero-3-phosphocholine <=> CoA + 1-O-hexadecyl-2-hexadecanoyl-sn-glycero-3-phosphocholine (rxn50729)
- H2O + 1-O-hexadecyl-sn-glycero-3-phosphocholine => H+ + Choline + 1-O-hexadecyl-sn-glycero-3-phosphate (rxn51328)
- 1-Palmitoylglycerophosphocholine + 1-O-hexadecyl-sn-glycero-3-phosphocholine <=> Glycerophosphocholine + 1-O-hexadecyl-2-hexadecanoyl-sn-glycero-3-phosphocholine (rxn55509)
- 1-16:0-lysoPE + 1-O-hexadecyl-sn-glycero-3-phosphocholine <=> Glycerophosphoethanolamine + 1-O-hexadecyl-2-hexadecanoyl-sn-glycero-3-phosphocholine (rxn55528)
- 1-O-hexadecyl-sn-glycero-3-phosphocholine + 1-octadecanoyl-2-(5Z,8Z,11Z,14Z)-eicosatetraenoyl-sn-glycero-3-phosphoethanolamine <=> 1-acyl-sn-glycero-3-phosphoethanolamine (n-C18:0) + 1-O-hexadecyl-2-(5Z,8Z,11Z,14Z)-eicosatetraenoyl-sn-glycero-3-phosphocholine (rxn55532)